Caption: The light–suprachiasmatic nucleus (SCN)–pineal pathway regulating melatonin biosynthesis. Light information from the retina reaches the suprachiasmatic nucleus (SCN), the master circadian pacemaker, via the retinohypothalamic tract. The SCN projects to the paraventricular nucleus and modulates sympathetic innervation of the pineal gland. In darkness, SCN activity stimulates pineal metabolism of Trp through a sequential enzymatic cascade: tryptophan hydroxylase (TPH) converts Trp into 5-hydroxytryptophan (5-HTP), aromatic L-amino acid decarboxylase (AADC) generates serotonin (5-HT), serotonin N-acetyltransferase (SNAT) produces N-acetylserotonin, and acetylserotonin O-methyltransferase (ASMT) catalyzes the final step to melatonin. Light exposure suppresses this pathway, reducing melatonin output. Melatonin acts as a key circadian regulator, influencing sleep, neuroendocrine rhythms, and mood regulation. Abbreviations: ↓, Decrease
Paper: Harnessing Dietary Tryptophan: Bridging the Gap Between Neurobiology and Psychiatry in Depression Management. Amanda Chabrour Chehadi, et al. Int J Mol Sci. 2026 Jan;27(1). PMC12787022, F3
Pathway figure: Light–suprachiasmatic nucleus (SCN)–pineal pathway regulating melatonin biosynthesis
